One subsystem of iSFV_1184, a genome-scale metabolic model of Shigella flexneri 5 str. 8401: 8 reactions and 7 genes.

reaction | equation | compartment | EC | gene rule | PMID
Aminoacetone:oxygen oxidoreductase(deaminating)(flavin-containing) | Aminoacetone + H2O + O2 -> Hydrogen peroxide + Methylglyoxal + Ammonium | cytosol | 1.4.3.4, 1.4.3.21, 1.4.3.6 | - | -
Glyoxalase III | H2O + Methylglyoxal -> H+ + D-Lactate | cytosol | 4.2.1.130 | - | -
Aldose reductase (methylglyoxal) | H+ + Methylglyoxal + NADPH -> Acetol cytosol + NADP+ | cytosol | 1.1.1.- | yqhE or yafB or SFV_1434 or SFV_3053 | -
L-Lactaldehyde:NADP+ 1-oxidoreductase | H+ + Methylglyoxal + NADPH -> L-Lactaldehyde + NADP+ | cytosol | 1.1.1.283, 1.2.1.49 | - | -
Lactoylglutathione lyase | Reduced glutathione + Methylglyoxal -> (R)-S-Lactoylglutathione | cytosol | 4.4.1.5 | gloA | -
Hydroxyacylglutathione hydrolase | H2O + (R)-S-Lactoylglutathione -> Reduced glutathione + H+ + D-Lactate | cytosol | 3.1.2.6 | gloB | -
Lacaldehyde reductase (R-propane-1,2-diol forming) | H+ + D-Lactaldehyde + NADH <-> (R)-Propane-1,2-diol + NAD+ | cytosol | 1.1.1.77 | - | -
Methylglyoxal synthase | Dihydroxyacetone phosphate -> Methylglyoxal + Phosphate | cytosol | 4.2.3.3 | mgsA | -

Subsystem: Methylglyoxal Metabolism